Pathway figure: Mechanistic framework and clinical translation of PARP inhibitor–based combinatorial synthetic lethality strategies
Paper: Synthetic lethality in cancer: mechanism exploration and therapeutic applications. Pusong Zhao, et al. Cell Commun Signal. 2026;24(NA). PMC13262322, F3

Caption: Mechanistic framework and clinical translation of PARP inhibitor–based combinatorial synthetic lethality strategies. Platinum agents and topoisomerase I inhibitors synergize with PARP trapping to overwhelm DNA repair in HRD cells; overlapping myelosuppression requires optimized dosing. Anti-angiogenic therapy induces tumor hypoxia and downregulates HR genes to enhance PARPi sensitivity. The PAOLA-1 trial confirmed prolonged progression-free survival in HRD ovarian cancer patients. PARPi-triggered DNA damage activates the cGAS–STING pathway, elevates T-cell infiltration and neoantigen presentation. The MEDIOLA and TOPACIO trials verified durable efficacy in BRCA-mutant ovarian and triple-negative breast cancers. Inhibition of these DDR kinases abolishes the G2/M checkpoint and exacerbates replication catastrophe. The CAPRI trial showed this combination resensitizes PARPi-resistant high-grade serous ovarian cancer. Epigenetic drugs and PI3K inhibitors induce a functional “BRCAness” phenotype to enhance PARPi sensitivity in tumors without canonical BRCA mutations
